Pathway figure: Deep Learning on Enhanced CT Images Can Predict the Muscular Invasiveness of Bladder Cancer
Paper: Deep Learning on Enhanced CT Images Can Predict the Muscular Invasiveness of Bladder Cancer. Gumuyang Zhang, et al. Front Oncol. 2021;11:654685. PMC8226179, F1

Caption: The study flow and the recruitment pathway. BC, bladder cancer; TURBT, transurethral resection of bladder tumor; CTU, computed tomography urography.
